# Autophagy

Organism: Homo sapiens
Source: MitoCarta3.0 (Rath et al. 2021, PMID:33174596)

Members (18):
- STX17 (syntaxin 17): (outer membrane)
- PARL (presenilin associated rhomboid like): (inner membrane)
- PGAM5 (PGAM family member 5, mitochondrial serine/threonine protein phosphatase): (outer membrane)
- NBR1 (NBR1 autophagy cargo receptor): (intermembrane space)
- USP30 (ubiquitin specific peptidase 30): (outer membrane)
- BCL2L13 (BCL2 like 13): (outer membrane)
- RAB24 (RAB24, member RAS oncogene family): (outer membrane)
- PRKN (parkin RBR E3 ubiquitin protein ligase): (outer membrane)
- PINK1 (PTEN induced kinase 1): (outer membrane)
- NIPSNAP1 (nipsnap homolog 1): (matrix)
- NIPSNAP2 (nipsnap homolog 2): (matrix)
- PARK7 (Parkinsonism associated deglycase): (outer membrane)
- MARCHF5 (membrane associated ring-CH-type finger 5): (outer membrane)
- FUNDC1 (FUN14 domain containing 1): (outer membrane)
- SNAP29 (synaptosome associated protein 29): (intermembrane space)
- VPS13D (vacuolar protein sorting 13 homolog D): (outer membrane)
- TOMM7 (translocase of outer mitochondrial membrane 7): (outer membrane)
- FKBP8 (FKBP prolyl isomerase 8): (outer membrane)

Parent terms: is a Mitochondrial dynamics and surveillance
